Ketoglutaric Acids
Homo sapiens, Comparative Toxicogenomics Database, MeSH D007656

Ketoglutaric Acids results in increased expression of mRNA:
- ALPL, BGLAP, COL1A1, IBSP, RUNX2, SP7, SPP1 (PMID 31051157)

Ketoglutaric Acids results in increased expression of protein:
- BGLAP, COL1A1, IBSP, SPP1 (PMID 31051157)
- HIF1A (PMID 36318118)

Ketoglutaric Acids results in increased phosphorylation of protein:
- MTOR, RPS6, RPS6KB1 (PMID 31051157)

Ketoglutaric Acids results in increased activity of protein:
- OXGR1 (PMID 31051157)

Interactions in context:
- APP protein mutant form results in decreased abundance of Ketoglutaric Acids (PMID 39172838)
- PF-06840003 inhibits the reaction [APP protein mutant form results in decreased abundance of Ketoglutaric Acids] (PMID 39172838)
- [BBOX1 protein co-treated with Ketoglutaric Acids] results in increased metabolism of gamma-butyrobetaine (PMID 21439360)
- Ketoglutaric Acids inhibits the reaction [Aluminum inhibits the reaction [BBOX1 protein results in increased chemical synthesis of Carnitine]] (PMID 21439360)
- Ketoglutaric Acids inhibits the reaction [Hydrogen Peroxide inhibits the reaction [BBOX1 protein results in increased chemical synthesis of Carnitine]] (PMID 21439360)
- D2HGDH protein results in increased chemical synthesis of Ketoglutaric Acids (PMID 15609246)
- [[Iron co-treated with Ketoglutaric Acids] results in increased activity of KDM3A protein] which results in decreased methylation of H3-4 protein (PMID 16603237)
- [benzyloxycarbonylleucyl-leucyl-leucine aldehyde co-treated with Ketoglutaric Acids co-treated with Ascorbic Acid co-treated with ferrous chloride] promotes the reaction [VHL protein binds to HIF1A protein] (PMID 19263519)
- manganese chloride inhibits the reaction [[benzyloxycarbonylleucyl-leucyl-leucine aldehyde co-treated with Ketoglutaric Acids co-treated with Ascorbic Acid co-treated with ferrous chloride] promotes the reaction [VHL protein binds to HIF1A protein]] (PMID 19263519)
- Oxygen deficiency promotes the reaction [Ketoglutaric Acids results in increased expression of HIF1A protein] (PMID 36318118)
- pyrazolanthrone inhibits the reaction [Ketoglutaric Acids results in increased expression of IBSP protein] (PMID 31051157)
- Sirolimus inhibits the reaction [Ketoglutaric Acids results in increased expression of IBSP protein] (PMID 31051157)
- MAPT protein mutant form results in decreased abundance of Ketoglutaric Acids (PMID 39172838)
- PF-06840003 inhibits the reaction [MAPT protein mutant form results in decreased abundance of Ketoglutaric Acids] (PMID 39172838)
- Sirolimus inhibits the reaction [Ketoglutaric Acids results in increased phosphorylation of MTOR protein] (PMID 31051157)
- [Ketoglutaric Acids co-treated with Ascorbic Acid co-treated with ferrous chloride] results in increased activity of P4HTM protein (PMID 19263519)
- Sirolimus inhibits the reaction [Ketoglutaric Acids results in increased phosphorylation of RPS6 protein] (PMID 31051157)
- pyrazolanthrone inhibits the reaction [Ketoglutaric Acids results in increased phosphorylation of RPS6KB1 protein] (PMID 31051157)
- Sirolimus inhibits the reaction [Ketoglutaric Acids results in increased phosphorylation of RPS6KB1 protein] (PMID 31051157)
- Ketoglutaric Acids inhibits the reaction [SLC22A6 protein affects the transport of Uric Acid] (PMID 12472777)
- Ketoglutaric Acids inhibits the reaction [SLC22A6 protein results in increased susceptibility to [mercuric oxide co-treated with Acetylcysteine]] (PMID 12606766)
- pyrazolanthrone inhibits the reaction [Ketoglutaric Acids results in increased expression of SPP1 protein] (PMID 31051157)
- Sirolimus inhibits the reaction [Ketoglutaric Acids results in increased expression of SPP1 protein] (PMID 31051157)

Effects on cell and tissue processes:
- [Hydroxychloroquine affects 2-oxoglutarate metabolic process] which results in decreased abundance of Ketoglutaric Acids, in Retinal Pigment Epithelium, Cell Line (PMID 32721430)
- [mitochondrial uncoupler BAM15 affects 2-oxoglutarate metabolic process] which results in increased abundance of Ketoglutaric Acids, in Neurons, Cell Line, Transformed (PMID 36318118)
- [Niclosamide affects 2-oxoglutarate metabolic process] which results in increased abundance of Ketoglutaric Acids, in Neurons, Cell Line, Transformed, Intracellular Space (PMID 36318118)
- [[Niclosamide affects 2-oxoglutarate metabolic process] which results in increased abundance of Ketoglutaric Acids] which results in decreased abundance of alpha-hydroxyglutarate, in Neurons, Cell Line, Transformed, Intracellular Space (PMID 36318118)
- Niclosamide inhibits the reaction [[Oxygen deficiency affects 2-oxoglutarate metabolic process] which results in decreased abundance of Ketoglutaric Acids], in Neurons, Cell Line, Transformed (PMID 36318118)
- [Oxygen deficiency affects 2-oxoglutarate metabolic process] which results in decreased abundance of Ketoglutaric Acids, in Neurons, Cell Line, Transformed (PMID 36318118)
- [Methotrexate affects carboxylic acid metabolic process] which results in increased abundance of Ketoglutaric Acids, in Lymphocytes, Cell Line, Tumor (PMID 36531023)
- [sodium arsenite affects cellular metabolic process] which results in decreased abundance of Ketoglutaric Acids, in Colon, Cell Line, Tumor (PMID 36989763)
- Ketoglutaric Acids inhibits the reaction [rhein results in decreased DNA dealkylation involved in DNA repair], in Cell-Free System (PMID 31088072)
- Ketoglutaric Acids affects the reaction [VX-agent affects heart contraction], in Myocytes, Cardiac, Cells, Cultured (PMID 32720192)
- Ketoglutaric Acids results in increased hypomethylation of CpG island, in Neurons, Cell Line, Transformed (PMID 36318118)
- Ketoglutaric Acids results in increased negative regulation of cell population proliferation, in Osteoblasts, Cell Line (PMID 31051157)
- Ketoglutaric Acids results in increased negative regulation of ERK1 and ERK2 cascade, in Osteoblasts, Cell Line (PMID 31051157)
- Ketoglutaric Acids results in increased neuron differentiation, in Neurons, Cell Line, Transformed (PMID 36318118)
- [Ketoglutaric Acids results in increased neuron differentiation] which results in increased neuron projection, in Neurons, Cell Line, Transformed (PMID 36318118)
- Ketoglutaric Acids results in increased neuron projection, in Neurons, Cell Line, Transformed (PMID 36318118)
- Ketoglutaric Acids results in increased positive regulation of alkaline phosphatase activity, in Osteoblasts, Cell Line (PMID 31051157)
- pyrazolanthrone inhibits the reaction [Ketoglutaric Acids results in increased positive regulation of alkaline phosphatase activity], in Osteoblasts, Cell Line (PMID 31051157)
- Sirolimus inhibits the reaction [Ketoglutaric Acids results in increased positive regulation of alkaline phosphatase activity], in Osteoblasts, Cell Line (PMID 31051157)
- Ketoglutaric Acids results in increased positive regulation of biomineral tissue development, in Osteoblasts, Cell Line (PMID 31051157)
- Ketoglutaric Acids results in increased positive regulation of JNK cascade, in Osteoblasts, Cell Line (PMID 31051157)
- pyrazolanthrone inhibits the reaction [Ketoglutaric Acids results in increased positive regulation of JNK cascade], in Osteoblasts, Cell Line (PMID 31051157)
- Ketoglutaric Acids results in increased positive regulation of osteoblast differentiation, in Osteoblasts, Cell Line (PMID 31051157)
- pyrazolanthrone inhibits the reaction [Ketoglutaric Acids results in increased positive regulation of osteoblast differentiation], in Osteoblasts, Cell Line (PMID 31051157)
- Sirolimus inhibits the reaction [Ketoglutaric Acids results in increased positive regulation of osteoblast differentiation], in Osteoblasts, Cell Line (PMID 31051157)
- [ochratoxin A affects regulation of cellular metabolic process] which results in increased abundance of Ketoglutaric Acids, in Kidney Tubules, Proximal, Cell Line (PMID 30559759)
- [potassium bromate affects regulation of cellular metabolic process] which results in increased abundance of Ketoglutaric Acids, in Kidney Tubules, Proximal, Cell Line (PMID 30559759)
- [Zoledronic Acid affects regulation of cellular metabolic process] which results in increased abundance of Ketoglutaric Acids, in Kidney Tubules, Proximal, Epithelial Cells, Cell Line (PMID 28871336)
